MNXR188171: GTP cyclohydrolase III

Reaction: GTP + 2 H2O = triaminopyrimidine triphosphate + formate
Not balanced or not checked.
Compounds:
- GTP (MNXM1103553; chebi:37565), C10H12N5O14P3, charge -4, SMILES NC1=NC2=C(N=CN2[C@@H]2O[C@H](COP(=O)([O-])OP(=O)([O-])OP(=O)([O-])[O-])[C@@H](O)[C@H]2O)C(=O)N1
- H2O (WATER; mnx:WATER), H2O, charge 0, SMILES [H]O[H]
- triaminopyrimidine triphosphate (named as in the source reaction)
- formate (MNXM39; chebi:15740), CHO2, charge -1, SMILES [H]C(=O)[O-]

The same reaction in each source database:
- BiGG GTPCIII: Formate + H+ + Triaminopyrimidine triphosphate = GTP C10H12N5O14P3 + 2 H2O H2O
- ModelSEED rxn10539 (GTP cyclohydrolase III; GTPCIII): 2 H2O + GTP = Formate + 2 H+ + triaminopyrimidine triphosphate
